Pathway figure: Tryptophan metabolism through the kynurenine (yellow), serotonin (blue), and indole (purple) metabolic pathways
Paper: Developmental Programming and Reprogramming of Hypertension and Kidney Disease: Impact of Tryptophan Metabolism. Chien-Ning Hsu, et al. Int J Mol Sci. 2020 Nov;21(22):8705. PMC7698939, F1
Automatic matches of the figure's words to Homo sapiens gene names (unchecked): KMO, KYNU, AANAT, ASMT

Caption: Overview of tryptophan metabolism through the kynurenine (yellow), serotonin (blue), and indole (purple) metabolic pathways. The black arrow lines indicate the host pathway, while the blue arrow lines indicate the microbial pathway. The asterisk indicates the aryl hydrocarbon receptor (AhR) ligand. IDO = indoleamine 2-3-dioxygenase; TDO = tryptophan 2,3-dioxygenase; AA = anthranilic acid; KMO = kynurenine-3-monooxygenase; KYNU = kynureninase; 3-HK = 3-hydroxykynurenine; KAT = kynurenine aminotransferase (KAT); 3-HAA = 3-hydroxyanthranilic acid; NAD+ = nicotinamide adenine dinucleotide; TPH = tryptophan hydroxylase; 5-HTP = 5-hydroxytryptophan; AAAD = aromatic amino acid decarboxylase; AANAT = arylalkylamine N-acetyltransferase; ASMT = N-acetylserotonin O-methyltransferase; MAO = monoamine oxidase; 5-HIAA = 5-hydroxyindoleacetic acid; TNA = tryptophanase; IAA = indoleacetic acid; IAld = indole-3-aldehyde; IAAld = indole-3-acetaldehyde (IAAld); IA = indoleacrylic acid; IPA = indole-3-propionic acid; ILA = indolelactic acid; IPYA = Indole-3-pyruvate; ArAT = acromatic amino acid aminotransferase; TMO = tryptophan 2-monooxygenase; IAM = indole-3-acetamide.
